SynGO synapse annotation of Prkcb
Organism: Mus musculus
Type: Gene Ontology causal activity model
Rationale: Using a PKC beta specific antibody and knockout control, it is demonstrated that PKC beta is expressed at the presynaptic terminal of the calyx of held. 10/3/2017 Pim: -Literal: "In slices from wild-type mice, antibody labeling for PKCα and PKCβ overlapped with vGlut1 labeling, consistent with presynaptic localization of these kinases at the calyx of Held synapse." -PCKalpha has C2 domain and is able to interact with lipids membranes. In previous annotations of this expert it was established that only a small fraction of the total PKC pool is membrane attached; the rest resides in the cytoplasm. Therefore, the "cytosol" component of the term is inferred. Because domain information is not reflected in GO, I agreed to this term.. Experimental description: In slices from wild-type mice, antibody labeling for PKCα and PKCβ overlapped with vGlut1 labeling, consistent with presynaptic localization of these kinases at the calyx of Held synapse.

Annotated activities:
1. activity of Prkcb [confocal microscopy, immunodetection assay: PMID 21658591]
   occurs in: presynaptic cytosol (part of calyx of Held) [PMID 21658591]

Gene products: Prkcb